Curated chemical-gene interactions, Comparative Toxicogenomics Database
Organism: Mus musculus

The compound binds to protein:
- Aco2, Actb, Actg1, Anxa3, Cct8, Cstf1, Eef2, Gstp1, H2bc8, Hdlbp, Hnrnpa2b1, Hnrnph1, Hsp90aa1, Hsp90ab1, Hsp90b1, Hspa8, Lgals1, Pfn1, Phgdh, Ppia, Rrm2b, S100a4, S100a6, Stip1, Tpi1, Tubb5, Vcl, Vim (PMID 16533022)
- Cbr2 (PMID 18597497)

The compound results in decreased activity of protein:
- Cbr2 (PMID 18597497)

The compound results in increased alkylation of protein:
- Cbr2 (PMID 18597497)

Interactions in context:
- the compound inhibits the reaction [CBR2 protein results in increased reduction of 4-oxo-2-nonenal] (PMID 18597497)
- the compound results in increased alkylation of and results in decreased activity of GSTP1 protein (PMID 15606144)

Compound: 2,6-di-tert-butyl-4-methylene-2,5-cyclohexadienone (MeSH C024709)
